Il9r
Organism: Mus musculus
Protein name: Interleukin-9 receptor

Ligands in cell-cell communication lists:
Il9 (Interleukin-9): listed by Baccin 2020, Cain 2020, CellTalkDB, ConnectomeDB2025, NicheNet v1, OmniPath ligrecextra, Skelly 2018, Yuzwa 2016; inferred from the human pair; stimulation; Interleukin; secreted ligand; curators' verdict: not expressed; PMID 27159882, 11588013, 9535918, 10642536, 9261146, 1376929, 23331499
Eda (Ectodysplasin-A): listed by NicheNet v1; predicted